hsa-miR-6512-3p
Homo sapiens, miRTarBase

Content: experimentally tested microRNA to target interactions; genes are those of the organism named

Weak evidence from HITS-CLIP, PMID 19536157 (33):
AGPAT4, BTN3A2, CRCP, DTX1, GAB2, GPR146, GPT2, HRNR, MGAT5B, MRGPRF, MRPL45, MRPS16, MTRF1L, MYO5C, NUDT16, PARD3B, PIANP, RNF125, SH3D19, SHE, SNRPD3, SSTR3, TERF1, TMEFF2, TNFRSF8,
TOP2B, TTLL11, USF3, VMA12, WWC2, XKR7, ZNF394, ZNRF1

Weak evidence from HITS-CLIP, PMID 21572407 (1):
- PCDH7 (protocadherin 7)

Weak evidence from HITS-CLIP, PMID 23313552 (65):
- TVP23C (trans-golgi network vesicle protein 23 homolog C)
- RBM23 (RNA binding motif protein 23)
- SLC35A3 (solute carrier family 35 member A3)
- SIX4 (SIX homeobox 4)
- GLG1 (golgi glycoprotein 1)
- C5AR2 (complement C5a receptor 2)
- RTL8C (retrotransposon Gag like 8C)
- CFAP97D1 (CFAP97 domain containing 1)
- TK1 (thymidine kinase 1)
- TBXA2R (thromboxane A2 receptor)
- SCARF1 (scavenger receptor class F member 1)
- SGTB (small glutamine rich tetratricopeptide repeat co-chaperone beta)
- PPIL4 (peptidylprolyl isomerase like 4)
- TIPIN (TIMELESS interacting protein)
- MRPS21 (mitochondrial ribosomal protein S21)
- CCL5 (C-C motif chemokine ligand 5)
- ATG9A (autophagy related 9A)
- FAM234B (family with sequence similarity 234 member B)
- H2AC11 (H2A clustered histone 11)
- CHRFAM7A (CHRNA7 (exons 5-10) and FAM7A (exons A-E) fusion)
- NARF (nuclear prelamin A recognition factor)
- RPS19 (ribosomal protein S19)
- LAX1 (lymphocyte transmembrane adaptor 1)
- AFF3 (ALF transcription elongation factor 3)
- ATL2 (atlastin GTPase 2)
- TPGS1 (tubulin polyglutamylase complex subunit 1)
- ITPRIPL2 (ITPRIP like 2)
- PPIL6 (peptidylprolyl isomerase like 6)
- HMX3 (H6 family homeobox 3)
- ZNF383 (zinc finger protein 383)
- AGMAT (agmatinase (putative))
- FAHD1 (FAH domain containing oxaloacetate decarboxylase 1)
- CENPL (centromere protein L)
- ZNF749 (zinc finger protein 749)
- CCDC198 (coiled-coil domain containing 198)
- GINM1 (glycosylated integral membrane protein 1)
- ZYG11A (zyg-11 family member A, cell cycle regulator)
- NR2F6 (nuclear receptor subfamily 2 group F member 6)
- LYZ (lysozyme)
- MYPN (myopalladin)
- MCF2L2 (MCF.2 cell line derived transforming sequence-like 2)
- HERPUD2 (HERPUD family member 2)
- PLXNA3 (plexin A3)
- RPP25 (ribonuclease P/MRP subunit p25)
- NLRP9 (NLR family pyrin domain containing 9)
- TNFRSF13C (TNF receptor superfamily member 13C)
- DAND5 (DAN domain BMP antagonist family member 5)
- TMEM184C (transmembrane protein 184C)
- CDC73 (cell division cycle 73)
- EXOSC2 (exosome component 2)
- ZNF101 (zinc finger protein 101)
- HPSE (heparanase)
- PDK3 (pyruvate dehydrogenase kinase 3)
- ALDH1B1 (aldehyde dehydrogenase 1 family member B1)
- DOCK7 (dedicator of cytokinesis 7)
- CHST6 (carbohydrate sulfotransferase 6)
- STK4 (serine/threonine kinase 4)
- UBXN2A (UBX domain protein 2A)
- MCTS1 (MCTS1 re-initiation and release factor)
- CCDC80 (coiled-coil domain containing 80)
- DDX19B (DEAD-box helicase 19B)
- TUFT1 (tuftelin 1)
- C3orf70 (chromosome 3 open reading frame 70)
- RBM12B (RNA binding motif protein 12B)
- DNA2 (DNA replication helicase/nuclease 2)

Weak evidence from HITS-CLIP, PMID 23706177 (21):
- A1BG (alpha-1-B glycoprotein)
- CA5B (carbonic anhydrase 5B)
- CA6 (carbonic anhydrase 6)
- DNAJC28 (DnaJ heat shock protein family (Hsp40) member C28)
- EIF4EBP1 (eukaryotic translation initiation factor 4E binding protein 1)
- LIX1L (limb and CNS expressed 1 like)
- MDM2 (MDM2 proto-oncogene)
- MED28 (mediator complex subunit 28)
- MIGA1 (mitoguardin 1)
- PRXL2C (peroxiredoxin like 2C)
- PSMD9 (proteasome 26S subunit, non-ATPase 9)
- RAB11FIP1 (RAB11 family interacting protein 1)
- RBM28 (RNA binding motif protein 28)
- RPL12 (ribosomal protein L12)
- SLC33A1 (solute carrier family 33 member 1)
- SUSD5 (sushi domain containing 5)
- TIMM10B (translocase of inner mitochondrial membrane 10B)
- TMCO1 (transmembrane and coiled-coil domains 1)
- TRMO (tRNA methyltransferase O)
- XIAP (X-linked inhibitor of apoptosis)
- ZNF292 (zinc finger protein 292)

Weak evidence from HITS-CLIP, PMID 23824327 (134):
RAPGEF1, POLQ, GPR75, GOSR1, RBM22, SF3A1, HSD17B12, UTP4, ZNF610, KNSTRN, POFUT2, XKR4, TIMM29, OLFML2A, DEFB105A, ZFP91, NRXN3, SLFN12L, HACE1, SLC16A4, REEP3, TNRC6B, TXNL1, ZNF556, NEK9,
ZBTB8B, LIN9, ENTPD1, CCNG1, NIBAN1, CD209, FAXC, NOL9, ANKRD42, KLLN, BBS5, SNRPD1, TRAPPC2, UGGT1, TMEM65, TBC1D24, FUS, VGLL3, CHAF1B, CCT4, SEC63, SH2B3, NADSYN1, WNK1, TMEM169,
ZC3H12B, TSPYL1, SLC11A2, TMED4, SIGLEC9, TIMELESS, AHSA2P, NUP42, S1PR2, CYP1A2, POLA2, ZNF286B, KLHDC8A, SLC35E2A, ZNF652, ANKFY1, USP1, SNRNP48, CASS4, ZNF286A, POU2F3, OR51E2, CSE1L, B3GALT5, TMEM145,
HYCC2, SSR3, ABCF3, IRAK4, VEGFC, MCMDC2, H2AC12, MBD3, YIPF4, CASTOR2, TTC39A, ATG2A, NDUFB5, SRPX2, PDCL3, ZNF234, CCDC134, ZDHHC24, CFAP263, DNAL1, GK5, AVPR1A, CLMP, OTUD7B, RNASEH2B,
SLC1A1, MMAB, ZNF579, METTL8, COX18, DEFB105B, RPL27A, ACOT2, AGTRAP, CDC14B, TACO1, H2BC15, RELA, NODAL, TAF13, PTCHD3, NDUFC2, HAUS3, ANKRD52, TRIM16L, ABHD17B, ALG14, FUT1, MYLK3, SLC6A17,
TBC1D15, EHD4, SLC25A16, RNF115, KLRD1, ACACB, ELOVL6, SC5D, CRKL

Weak evidence from HITS-CLIP, PMID 24906430 (7):
ANGPT4, ZNF543, REXO2, LANCL3, SPRYD4, TANGO2, GMPR

Weak evidence from HITS-CLIP, PMID 27418678 (13):
ABCB7, COX6B1, HSBP1, KLHL11, LCOR, OR7D2, OTULIN, SFN, SLC25A53, SSBP2, TRMT2B, UBC, ZNF730

Weak evidence from PAR-CLIP, PMID 20371350 (6):
DDX20, KLHL28, FEM1A, RADIL, HNRNPL, ZNF277

Weak evidence from PAR-CLIP, PMID 21572407 (62):
PTGR3, WDR12, ANAPC13, SELENOI, GABPB1, ZNF75A, C3, RPS15A, TAF11, DNAH10OS, WDR13, TOR1AIP1, KLHL27, HS3ST1, CEP104, UTP6, XRCC2, ZNF460, PIGR, SSH2, SSH3, SYNJ2BP, RAB3D, PDE12, AEN,
GTF2B, ERCC1, SLC24A4, SSTR2, TIMM8A, ORC1, SLC71A3P, AGBL5, SMU1, MRPS10, PTK6, SLC35E1, PRRG4, ZNF331, NPY4R, TFDP2, ZNF417, PON1, ARHGAP11A, SERPING1, POLR3K, SALL1, IKZF3, EMC1, VWA7,
ALOX15, TBCCD1, ZNF695, LETM1, PAICS, ZBTB44, ATP8B3, ZNF43, SMARCA5, APOC3, ZNF766, LIMD1

Weak evidence from PAR-CLIP, PMID 22012620 (8):
FJX1, SLC12A7, PRMT7, GJD2, N4BP1, GIMAP6, APOBEC3D, ATF3

Weak evidence from PAR-CLIP, PMID 22100165 (1):
SMCR8

Weak evidence from PAR-CLIP, PMID 22291592 (5):
EBI3, GINS2, MATCAP2, SRGAP2, TXNDC16

Weak evidence from PAR-CLIP, PMID 23446348 (11):
- GATA6 (GATA binding protein 6)
- ARPIN-AP3S2 (ARPIN-AP3S2 readthrough)
- AP3S2 (adaptor related protein complex 3 subunit sigma 2)
- HMX2 (H6 family homeobox 2)
- MNX1 (motor neuron and pancreas homeobox 1)
- DMKN (dermokine)
- TFPI (tissue factor pathway inhibitor)
- STAMBPL1 (STAM binding protein like 1)
- MAGI3 (membrane associated guanylate kinase, WW and PDZ domain containing 3)
- CRLF3 (cytokine receptor like factor 3)
- UGDH (UDP-glucose 6-dehydrogenase)

Weak evidence from PAR-CLIP, PMID 23592263 (22):
S1PR3, PFAS, DGS2, TMEM239, PTCD3, MAPK1, NR3C1, HES7, PPM1F, SMG1, AVL9, SLC9A7, MRPS17, LYRM4, NFIC, BMP3, CDC42SE1, NUFIP2, SGK1, HES4, TEAD1, STMP1

Weak evidence from PAR-CLIP, PMID 23708386 (2):
PAQR7 RELT

Weak evidence from PAR-CLIP, PMID 26701625 (32):
TIRAP, SLC7A5, ZNF835, METTL2B, KMT2D, STK10, ADD1, PCNP, ZNF317, PANK3, SMIM15, HIF1AN, AMD1, TMEM120B, CHST1, RNF187, ATG12, DHTKD1, GM2A, SEPHS1, CAPN5, MTX3, UBALD2, LMNB2, MON2,
ODAPH, ENPP1, NIBAN2, CCNB1, PSMG4, CBS, FZR1

Weak evidence from PAR-CLIP, PMID 27292025 (100):
PXMP4, WT1, TATDN3, ARL5A, ELAPOR1, SHOC2, CARD6, RHNO1, DSEL, MSMO1, OCIAD2, SPC24, IMPACT, CDCP1, THOC5, SASH1, TMEM170A, ORC6, VHLL, CCDC8, EIF5A2, MARCHF6, RPL23, ME2, FCRL2,
TNPO1, AQP6, SRSF7, GJC1, CCL16, PAPLN, IMP4, IRAK1BP1, FOXL2NB, EVC, KLF10, ARSL, DNAJC22, GLB1L3, ARFGEF1, DDX52, PCBD2, ZNF641, RBM43, IRAK2, SLC30A4, TRNP1, MED29, SPNS3, C6orf141,
TSPEAR-AS2, BTLA, FAM117B, TLCD2, CYP4F3, IFT54, HERPUD1, CAD, FHL2, LAMC3, FOXJ3, MRM3, MYDGF, VPS53, TRPV1, FBXO47, BROX, IL17RB, STEAP2, HTR5A-AS1, MTHFD1, RHPN2, SALL4, RASSF9, GAN,
EEF2K, RPL7L1, LPIN3, TERF2, PRND, VHL, STK32A, ZNF555, ZNF844, PDF, DFFB, QPCTL, PPM1K, SMTNL2, NME1-NME2, ZNF451, RAB22A, QPCT, RETREG3, PLEKHG2, SACK1F, LSM4, ZNF716, KIF5B, ZNF157
